CTDP1 (CTD phosphatase 1)
Homo sapiens, DEPOD

Protein substrates and sites (2):
- MASTL (microtubule associated serine/threonine kinase like): Ser-90, Ser-453 LALSKsPFIVH; ELVDSsPCKKI (in vitro); PMID 26653855
- POLR2A (RNA polymerase II subunit A): Ser-1620,Ser-1624,Ser-1645,Ser-1648,Ser-1659,Ser-1662,Ser-1673,Ser-1676,Ser-1687,Ser-1690,Ser-1701,Ser-1704,Ser-1715,Ser-1718,Ser-1729,Ser-1732,Ser-1764,Ser-1767,Ser-1799,Ser-1802 TSPSYsPTSPS, SYSPTsPSYSP (in vitro); PMID 12351650
